Category: Reflex, Knee, Decreased
Organism: Homo sapiens
Source: DisGeNet, disease

Members (5):
ABAT, ATXN7, CHRNB2, PMP22, TTPA